Automatic matches of the figure's words to Homo sapiens gene names (unchecked): TRADD, FADD, RIPK3, RIPK1, RIPK2, TRAF2, C2

Caption: Interplay between the TNFR1 and TNFR2 downstream signaling pathways. TNFR1 can bind to tm-TNF-α, as well as its soluble form after cleavage by the metalloproteinase TACE/ADAM17. TNFR2 binds to tm-TNF-α with higher affinity. Binding of Tm-TNF-α to TNFRs induces a positive retro-control loop on its transcription. TNFR1 activation can lead to apoptosis and necroptosis through interaction between its death domains and the TRADD adaptor. Both TNFR1 and TNFR2 can recruit cIAP1/2, leading to the activation of classical NF-κB. TRAF2 weakly binds to TNFR2, leading to activation of the alternative NF-κB pathway. The amount of cIAP1/2 and TRAF2 in the cytosol is crucial in cells that simultaneously express TNFR1 and TNFR2, as the consumption of these molecular actors after TNFR2 activation leads to the preferential activation of death pathways under TNFR1 rather than those of proliferation and survival. Red arrows indicate inhibition. Green arrows indicate activation. P: phosphorylation.
Paper: The TNF-α/TNFR2 Pathway: Targeting a Brake to Release the Anti-tumor Immune Response. Audrey Moatti, et al. Front Cell Dev Biol. 2021;9:725473. PMC8546260, F1
Pathway figure: TNFA/TNFR2 Pathway: Targeting a Brake to Release the Anti-tumor Immune Response
